EC 3.4.21.9: enteropeptidase (BRENDA) (part 3 of 4)
Reaction: Activation of trypsinogen by selective cleavage of Lys6-/-Ile bond
Cloning in Bos taurus: expression of a 26300 Da protein containing the catalytic domain of bovine enterokinase, expression in methylotrophic yeast Pichia pastoris [Vozza 1996]; expression of catalytic light subunit in Escherichia coli [Collins-Racie 1995]; catalytic subunit is expressed in escherichia coli BL21 [Yuan 2002]; expressed in Pichia pastoris methylotrophic strain GS115 [Fang 2004]; expressed in Escherichia coli strain BL21 (DE3) [Huang 2004]; expressed in Pichia pastoris strain GS115 mutants Mut+ and MutS [Peng 2004]; expression as fusion protein with thioredoxin in Escherichia coli [Gasparian 2006]; expression of the enterokinase light chain fused to DsbA in Escherichia coli [Huang 2007]; expression in Escherichia coli as glutathione S-transferase-fusion protein, the gene is a Pro82Arg/Glu176Asp variant of the known bovine EK [Tan 2007]; expression in Escherichia coli BL21 [Kubitzki 2009]; expression of wild-type and mutant enterokinase light chain in Escherichia coli strain Rosetta (DE3) [Chun 2011]; expressed in Sf-9 insect cells [Azhar 2015]; expressed in Escherichia coli BL21(DE3) cells [Wang 2019]
Purification in Bos taurus: recombinant catalytic subunit [Yuan 2002]; Ni2+ affinity chromatography [Fang 2004]; His-Tag affinity chromatography [Huang 2004]; anion exchange chromatography [Peng 2004]; solubilization of inclusion bodies with 6 M guanidine-HCl, affinity chromatography on STI-agarose [Gasparian 2006]; of the recombinant fusion protein by osmotic shock technique and nickel affinity column chromatography [Huang 2007]; of the recombinant fusion protein using nickel affinity column chromatography, refolding and auto-catalytic cleavage [Tan 2007]; by gel filtration [Kim 2008]; ΓKTA-purifier system and a Sepharose QFF column (HiPrep 16/10 QFF) [Kubitzki 2009]; Ni-NTA column chromatography, [Azhar 2015]; HisTrap chelating column chromatography [Wang 2019]
Application in Bos taurus: synthesis (the enzyme may be useful in amino acid sequence studies for the production of large fragents. The enzyme may also be useful in DNA-recombinant studies in releasing the desired polypeptide chain from neighboring sequences) [Light 1980]; synthesis (the cleavage immediately after the carboxyl-terminal residue of the (Asp)4-Lys recognition sequence allows regeneration of native amino-terminal residues of recombinant proteins, e.g. removal of the thioredoxin and polyhistidine fusion partners from proteins of intrest) [Vozza 1996]; synthesis (useful tool for in vitro cleavage of fusion proteins) [Yuan 2002]; synthesis (tool protease in the research and production of gene engineering) [Fang 2004]; synthesis (gene engineering studies on processing fusion proteins) [Mikhailova 2004]; biotechnology (EK is immobilised on hexamethylamino Sepabeads or on amino-modified paramagnetic microspheres. 50% of activity remains after immobilisation) [Kubitzki 2008]; biotechnology (purification of 6.8 mg bioactive enzyme from 1l fermentation broth) [Huang 2007]; biotechnology (study presents a simple and cost-effective procedure for a large-scale production) [Tan 2007]; synthesis (a huge number of therapeutic proteins such as antibodies, coagulation factors, growth hormones or vaccines are produced as fusion proteins. To obtain the therapeutic protein in its monomeric, active form, the fusion partner has to be removed either by chemical or enzymatic cleavage. Enterokinase is a very attractive tool for the in vitro cleavage of fusion proteins) [Kubitzki 2009]; utility of enterokinase light chain as a site-specific cleavage enzyme is hampered by sporadic cleavage at other sites than the canonical D4K recognition sequence [Chun 2011]; molecular biology (the high degree of specificity exhibited by enteropeptidase makes it a suitable reagent for cleaving recombinant proteins to remove affinity or other tags. However often unwanted cleavages elsewhere in the protein occur during cleavage of fusions when high amount of enzyme is required) [Gasparian 2011]
Names used in Bos taurus: BEK [Lu 1997, Makarova 2010]; Chinese bovine enterokinase (catalytic subunit) [Fang 2004]; EKL-His6 [Fang 2004]; enterokinase [Fang 2004, Mikhailova 2004, Nemoda 2005, Peng 2004, Kubitzki 2009, Chun 2011, Gasparian 2011, Wang 2019]; Chinese northern yellow bovine enterokinase catalytic subunit [Huang 2004]; EKL [Huang 2004]; recombinant bovine enterokinase catalytic subunit protein [Huang 2004]; rEKL [Huang 2004, Peng 2004]; bovine enteropeptidase [Nemoda 2005]; EK [Peng 2004]; recombinant enterokinase light chain [Peng 2004]; recombinant His-tagged enterokinase light chain [Peng 2004]; rEKL/His [Peng 2004]; enteropeptidase [Gasparian 2006]; enteropeptidase light chain (L-BEP) [Gasparian 2006]; enteropeptidase (EK) [Kubitzki 2008]; bovine enterokinase light chain (recombinant) [Huang 2007]; sBEKLC [Huang 2007]; enterokinase (EK) [Tan 2007]; enteropeptidase (EP) [Mikhailova 2007]; BEP [Gasparian 2011]; L-BEP (catalytic subunit) [Ostapchenko 2012]; EKLC (catalytic subunit) [Wang 2019]

Protein in Sus scrofa: studied in [Grant 1984, Brodrick 1978, Baratti 1973, Maroux 1971, Light 1989, Matsushima 1999, Liew 2005, Liew 2007, Shirokov 2011]; 3 isoenzymes [Grant 1976]; TMPRSS15 (P98074) [Kim 2008]
Natural substrates and products in Sus scrofa: Trypsinogen + H2O -> ? [Grant 1984, Matsushima 1999]; Trypsinogen + H2O -> ? (physiological activator of trypsinogen) [Light 1989]; trypsinogen + H2O -> trypsin [Shirokov 2011]
Substrates and products in Sus scrofa: benzoyl-Arg ethyl ester + H2O -> benzoyl-Arg + ethanol [Grant 1984, Baratti 1973, Maroux 1971]; Gly-Asp-Asp-Asp-Asp-Lys-2-naphthylamide + H2O -> Gly-Asp-Asp-Asp-Asp-Lys + 2-naphthylamine [Grant 1984, Matsushima 1999]; Nalpha-acetyltrypsinogen + H2O -> Nalpha-acetylactivation peptides + trypsin [Grant 1984]; Tosyl-Arg methyl ester + H2O -> Tosyl-Arg + methanol [Grant 1984, Maroux 1971]; tosyl-Lys methyl ester + H2O -> tosyl-Lys + methanol [Grant 1984]; trypsinogen + H2O -> trypsin + ? [Grant 1984, Brodrick 1978]; trypsinogen + H2O -> trypsin + ? (the specificity site of enterokinase recognizes in trypsinogen not merely the basic residue of the -Lys6-/-Ile7-bond, which is split during activation of the zymogen but also recognizes the sequence -Asp4-Lys, residues 2 to 6, which is present in all of the trypsinogens so far studied) [Maroux 1971]; trypsinogen + H2O -> trypsin + ? (specificity for the sequence (Asp)4-Lys-Ile) [Light 1989]; benzyloxycarbonyl-Phe-Arg-4-methylcoumaryl 7-amide + H2O -> ? [Matsushima 1999]; Gly-Asp-ASp-Asp-Asp-2-naphthylamide + H2O -> Gly-Asp-ASp-Asp-Asp + 2-naphthylamine [Matsushima 1999]; Lys-2-naphthylamide + H2O -> Lys + 2-naphthylamine [Matsushima 1999]; acidic residues at the P2, P3 and/or P4 position are especially favorable for maximal activity, but are not absolutely necessary [Matsushima 1999]; tert-butoxycarbonyl-Gln-Ala-Arg-4-methylcoumarin 7-amide + H2O -> ? (weak activity) [Matsushima 1999]; tert-butoxycarbonyl-Leu-Ser-Thr-Arg-4-methylcoumaryl 7-amide + H2O -> ? [Matsushima 1999]; tert-butoxycarbonyl-Leu-Thr-Arg-4-methylcoumarin 7-amide + H2O -> ? (weak activity) [Matsushima 1999]; tert-butoxycarbonyl-Phe-Ser-Arg-4-methylcoumarin 7-amide + H2O -> ? (weak activity) [Matsushima 1999]; tert-butoxycarbonyl-Val-Leu-Lys-4-methylcoumarin 7-amide + H2O -> ? (weak activity) [Matsushima 1999]; thioredoxin-fused N-terminal pro-C-type natriuretic peptide + H2O -> N-terminal pro-C-type natriuretic peptide fragment + ? [Liew 2005]; human thioredoxin fused human NT-proCNP(1-50) + H2O 22kDA substrate; products: cleavage products of human thioredoxin fused human NT-proCNP(1-50) 21 and 16 kDa cleavage products using the recombinant enzyme, multiple cleavage products using the native enzyme [Liew 2007]; thioredoxin-DDDD156K-mouse NT-proCNP(2-40)-DDDK201SRLLR + H2O 22kDA substrate; products: cleavage products of thioredoxin-DDDD156K-mouse NT-proCNP(2-40)-DDDK201SRLLR 21 and 16 kDa cleavage products using the recombinant enzyme, multiple cleavage products using the native enzyme [Liew 2007]
Substrates and products in Sus scrofa: thioredoxin-DDDD156RRK-mouse NT-proCNP(2-40)-DDDK201SRLLR + H2O 22kDA substrate; products: cleavage products of thioredoxin-DDDD156RRK-mouse NT-proCNP(2-40)-DDDK201SRLLR 21 and 16 kDa cleavage products using the recombinant enzyme, multiple cleavage products using the native enzyme [Liew 2007]; thioredoxin-DDDD156SDK-mouse NT-proCNP(2-40)-DDDK201SRLLR + H2O 22kDA substrate; products: cleavage products of thioredoxin-DDDD156SDK-mouse NT-proCNP(2-40)-DDDK201SRLLR 21 and 16 kDa cleavage products using the recombinant enzyme, multiple cleavage products using the native enzyme [Liew 2007]; thioredoxin-DDDD156SK-mouse NT-proCNP(2-40)-DDDK201SRLLR + H2O 22kDA substrate, 9 fusion proteins are tested as substrates, addition of SRLLR residues leads to an increase in activity; products: cleavage products of thioredoxin-DDDD156SK-mouse NT-proCNP(2-40)-DDDK201SRLLR 21 and 16 kDa cleavage products using the recombinant enzyme, multiple cleavage products using the native enzyme [Liew 2007]; thioredoxin-DDDD156SRK-mouse NT-proCNP(2-40)-DDDK201SRLLR + H2O 22kDA substrate; products: cleavage products of thioredoxin-DDDD156SRK-mouse NT-proCNP(2-40)-DDDK201SRLLR 21 and 16 kDa cleavage products using the recombinant enzyme, multiple cleavage products using the native enzyme [Liew 2007]; thioredoxin-DDDD156SRLK-mouse NT-proCNP(2-40)-DDDK201SRLLR + H2O 22kDA substrate; products: cleavage products of thioredoxin-DDDD156SRLK-mouse NT-proCNP(2-40)-DDDK201SRLLR 21 and 16 kDa cleavage products using the recombinant enzyme, multiple cleavage products using the native enzyme [Liew 2007]; thioredoxin-DDDD156SRLLK-mouse NT-proCNP(2-40)-DDDK201SRLLR + H2O 22kDA substrate; products: cleavage products of thioredoxin-DDDD156SRLLK-mouse NT-proCNP(2-40)-DDDK201SRLLR 21 and 16 kDa cleavage products using the recombinant enzyme, multiple cleavage products using the native enzyme [Liew 2007]; thioredoxin-DDDD156SRLLRK-mouse NT-proCNP(2-40)-DDDK201SRLLR + H2O 22kDA substrate, best substrate for enterokinase activity; products: cleavage products of thioredoxin-DDDD156SRLLRK-mouse NT-proCNP(2-40)-DDDK201SRLLR 21 and 16 kDa cleavage products using the recombinant enzyme, multiple cleavage products using the native enzyme [Liew 2007]; thioredoxin-DDDD156SSK-mouse NT-proCNP(2-40)-DDDK201SRLLR + H2O 22kDA substrate; products: cleavage products of thioredoxin-DDDD156SSK-mouse NT-proCNP(2-40)-DDDK201SRLLR 21 and 16 kDa cleavage products using the recombinant enzyme, multiple cleavage products using the native enzyme [Liew 2007]
Substrates and products in Sus scrofa: Val-(Asp)2-(Ala)2-Lys-Ile-Val-Gly, Val-Ala-Asp-(Ala)2-Lys-Ile-Val-Gly, Val-(Asp)4-Lys-Ile-Val-Gly, Val-(Asp)4-Ala-Ile-Val-Gly and Val-(Asp)4-Glu-Ile-Val-Gly are not hydrolyzed [Kim 2008]; Val-(Ala)2-(Asp)2-Lys-Ile-Val-Gly + H2O -> Val-(Ala)2-(Asp)2-Lys + Ile-Val-Gly (107% relative activity) [Kim 2008]; Val-(Ala)2-Asp-Ala-Lys-Ile-Val-Gly + H2O -> Val-(Ala)2-Asp-Ala-Lys + Ile-Val-Gly (21.1% relative activity) [Kim 2008]; Val-(Ala)3-Asp-Lys-Ile-Val-Gly + H2O -> Val-(Ala)3-Asp-Lys + Ile-Val-Gly (81.2% relative activity) [Kim 2008]; Val-(Asp)2-Ala-Asp-Lys-Ile-Val-Gly + H2O -> Val-(Asp)2-Ala-Asp-Lys + Ile-Val-Gly (93.1% relative activity) [Kim 2008]; Val-(Asp)3-Ala-Lys-Ile-Val-Gly + H2O -> Val-(Asp)3-Ala-Lys + Ile-Val-Gly (20.2% relative activity) [Kim 2008]; Val-(Asp)3-Glu-Lys-Ile-Val-Gly + H2O -> Val-(Asp)3-Glu-Lys + Ile-Val-Gly (64.9% relative activity) [Kim 2008]; Val-(Asp)4-Arg-Ile-Val-Gly + H2O -> Val-(Asp)4-Arg + Ile-Val-Gly (128.2% relative activity) [Kim 2008]; Val-(Asp)4-Lys-Ile-Val-Gly + H2O -> Val-(Asp)4-Lys + Ile-Val-Gly (100% relative activity) [Kim 2008]; Val-Ala-(Asp)2-Ala-Lys-Ile-Val-Gly + H2O -> Val-Ala-(Asp)2-Ala-Lys + Ile-Val-Gly (5.6% relative activity) [Kim 2008]; Val-Ala-(Asp)3-Lys-Ile-Val-Gly + H2O -> Val-Ala-(Asp)3-Lys + Ile-Val-Gly (123.7% relative activity) [Kim 2008]; Val-Ala-Asp-Ala-Asp-Lys-Ile-Val-Gly + H2O -> Val-Ala-Asp-Ala-Asp-Lys + Ile-Val-Gly (35.8% relative activity) [Kim 2008]; Val-Asp-(Ala)2-Asp-Lys-Ile-Val-Gly + H2O -> Val-Asp-(Ala)2-Asp-Lys + Ile-Val-Gly (95.8% relative activity) [Kim 2008]; Val-Asp-(Ala)3-Lys-Ile-Val-Gly + H2O -> Val-Asp-(Ala)3-Lys + Ile-Val-Gly (6.6% relative activity) [Kim 2008]; Val-Asp-Ala-(Asp)2-Lys-Ile-Val-Gly + H2O -> Val-Asp-Ala-(Asp)2-Lys + Ile-Val-Gly (119.7% relative activity) [Kim 2008]; Val-Asp-Ala-Asp-Ala-Lys-Ile-Val-Gly + H2O -> Val-Asp-Ala-Asp-Ala-Lys + Ile-Val-Gly (22.5% relative activity) [Kim 2008]; interferon-alpha2a + H2O -> ? (recombinantly expressed substrate) [Shirokov 2011]; interferon-alpha2b + H2O -> ? (recombinantly expressed substrate) [Shirokov 2011]
Metals and ions in Sus scrofa: CoCl2 (activates) [Matsushima 1999]; HgCl2 (activates) [Matsushima 1999]
Inhibitors (-) in Sus scrofa: alpha-tosyl-lysine chloromethyl ketone [Maroux 1971]; diisopropylphosphorofluoridate [Maroux 1971, Matsushima 1999]; antipain [Matsushima 1999]; Aprotinin [Matsushima 1999]; benzamidine [Matsushima 1999]; trans-epoxysuccinyl-L-leucylamido-(4-guanidino)butane [Matsushima 1999]
KM in Sus scrofa: 0.0045 mM for Trypsinogen (bovine trypsinogen) [Brodrick 1978]; 0.07 mM for Trypsinogen (bovine trypsinogen) [Maroux 1971]; 1.12 mM for Gly-Asp-ASp-Asp-Asp-2-naphthylamide [Matsushima 1999]; 1.24 mM for benzyloxycarbonyl-Phe-Arg-4-methylcoumarin 7-amide [Matsushima 1999]; 0.45 mM for Val-(Asp)4-Arg-Ile-Val-Gly [Kim 2008]; 0.72 mM for Val-(Ala)2-(Asp)2-Lys-Ile-Val-Gly [Kim 2008]; 0.76 mM for Val-Asp-Ala-(Asp)2-Lys-Ile-Val-Gly [Kim 2008]; 0.8 mM for Val-(Asp)3-Glu-Lys-Ile-Val-Gly [Kim 2008]; 1.01 mM for Val-Ala-(Asp)3-Lys-Ile-Val-Gly [Kim 2008]; 1.24 mM for Val-Asp-(Ala)2-Asp-Lys-Ile-Val-Gly [Kim 2008]; 1.25 mM for Val-(Asp)2-Ala-Asp-Lys-Ile-Val-Gly [Kim 2008]; 1.51 mM for Val-(Ala)3-Asp-Lys-Ile-Val-Gly [Kim 2008]; 1.77 mM for Val-(Asp)4-Lys-Ile-Val-Gly [Kim 2008]; 3.39 mM for Val-Ala-Asp-Ala-Asp-Lys-Ile-Val-Gly [Kim 2008]; 5.57 mM for Val-Asp-Ala-Asp-Ala-Lys-Ile-Val-Gly [Kim 2008]; 8.31 mM for Val-(Asp)3-Ala-Lys-Ile-Val-Gly [Kim 2008]; 8.77 mM for Val-(Ala)2-Asp-Ala-Lys-Ile-Val-Gly [Kim 2008]; 21.11 mM for Val-Asp-(Ala)3-Lys-Ile-Val-Gly [Kim 2008]
kcat in Sus scrofa: 2.3 s-1 for Trypsinogen (bovine trypsinogen) [Brodrick 1978]; 4.8 s-1 for Trypsinogen (bovine trypsinogen) [Maroux 1971]; 8.1 s-1 for tosyl-Arg methyl ester [Maroux 1971]; 28.4 s-1 for benzoyl-Arg ethyl ester [Maroux 1971]; 262 s-1 for benzyloxycarbonyl-Phe-Arg-4-methylcoumarin 7-amide [Matsushima 1999]; 520 s-1 for Gly-Asp-ASp-Asp-Asp-2-naphthylamide [Matsushima 1999]; 8 s-1 for Val-(Asp)3-Glu-Lys-Ile-Val-Gly [Kim 2008]; 9.1 s-1 for Val-Asp-(Ala)3-Lys-Ile-Val-Gly [Kim 2008]; 10.3 s-1 for Val-Asp-Ala-Asp-Ala-Lys-Ile-Val-Gly [Kim 2008]; 13.6 s-1 for Val-(Asp)4-Arg-Ile-Val-Gly [Kim 2008]; 14.1 s-1 for Val-(Ala)2-Asp-Ala-Lys-Ile-Val-Gly [Kim 2008]; 14.3 s-1 for Val-(Asp)2-Ala-Asp-Lys-Ile-Val-Gly [Kim 2008]; 14.6 s-1 for Val-(Asp)3-Ala-Lys-Ile-Val-Gly [Kim 2008]; 14.7 s-1 for Val-Asp-Ala-(Asp)2-Lys-Ile-Val-Gly [Kim 2008]; 15.9 s-1 for Val-(Ala)2-(Asp)2-Lys-Ile-Val-Gly [Kim 2008]; 17 s-1 for Val-(Ala)3-Asp-Lys-Ile-Val-Gly [Kim 2008]; 17.8 s-1 for Val-Ala-(Asp)3-Lys-Ile-Val-Gly [Kim 2008]; 20 s-1 for Val-(Asp)4-Lys-Ile-Val-Gly [Kim 2008]; 23 s-1 for Val-Ala-Asp-Ala-Asp-Lys-Ile-Val-Gly [Kim 2008]; 28.1 s-1 for Val-Asp-(Ala)2-Asp-Lys-Ile-Val-Gly [Kim 2008]
Specific activity in Sus scrofa: 0.045 µmol/min/mg [Baratti 1973]; 330 µmol/min/mg (purified native enzyme, pH 5.0, 25°C) [Shirokov 2011]
Localisation in Sus scrofa: membrane (bound) [Matsushima 1999]
Source tissue in Sus scrofa: duodenum [Grant 1984, Grant 1976, Baratti 1973, Maroux 1971]; duodenum (mucosa) [Matsushima 1999, Shirokov 2011]
Post-translational modification in Sus scrofa: side-chain modification (glycosylated mainly with N-linked carbohydrate chains of the triantennary and tetraantennary complex type) [Grant 1984, Grant 1976, Baratti 1973, Matsushima 1999]; side-chain modification (contains 20% neutral sugar, 20% amino sugars, 15% sialic acids) [Baratti 1973]
Subunits in Sus scrofa: x * 134000 + x * 62000, SDS-PAGE [Baratti 1973]; dimer [Light 1989]
Molecular weight in Sus scrofa: 316000 Da (gel filtration) [Grant 1976]; 62000 Da (x * 134000 + x * 62000, SDS-PAGE) [Baratti 1973]; 134000 Da (x * 134000 + x * 62000, SDS-PAGE) [Baratti 1973]; 194000 Da (ultracentrifugation) [Baratti 1973]; 212000 Da (gel filtration) [Baratti 1973]
pH optimum in Sus scrofa: 6-9 (activity rises sharply between pH 5 and 6 and then remains maximal until pH 9) [Maroux 1971]; 8 (hydrolysis of Gly-Asp-Asp-Asp-Asp-Lys-2-naphthylamide) [Matsushima 1999]; shows pH optima at 8.0-8.5 for Val-(Asp)4-Lys-Ile-Val-Gly and 8.5-9 for Val-(Asp)3-Ala-Lys-Ile-Val-Gly [Kim 2008]; 5 (assay at, substrate trypsin) [Shirokov 2011]; 8 (assay at, substrate human interferon-alpha2a) [Shirokov 2011]
pH range in Sus scrofa: 6.4-9 (50% of maximal activity at pH 6.4 and at pH 9.0, hydrolysis of Gly-Asp-Asp-Asp-Asp-Lys-2-naphthylamide) [Matsushima 1999]
Temperature optimum in Sus scrofa: 25 °C (assay at) [Shirokov 2011]
Purification in Sus scrofa: by gel filtration [Kim 2008]; native enzyme from duodenal mucosa by anion exchange and benzoamidine affinity chromatography, followed by hydrophobic interaction chromatography and gel filtration [Shirokov 2011]
Application in Sus scrofa: analysis enteropeptidase activity is influenced by accessibility of the target site and by downstream sequences [Liew 2007]; molecular biology (the enzyme is used for cleavage of the N-terminal part of recombinant human interferon-alpha2a (IFN-alpha2a) and IFN-alpha2b, expressed in Escherichia coli strains strains BL21 and BL21 (DE3), for production of the protein without the N-terminal methionine residue) [Shirokov 2011]
Names used in Sus scrofa: native enterokinase [Liew 2005]; porcine enterokinase [Liew 2005]; enterokinase native [Liew 2007]; enterokinase light chain recombinant [Liew 2007]

Protein in Oryzias latipes: EP-1 (A4UWM5) (medaka) [Ogiwara 2007, Xu 2014]
Natural substrates and products in Oryzias latipes: trypsinogen + H2O -> trypsin + ? (recognition site DDDDK) [Xu 2014]
Substrates and products in Oryzias latipes: Boc-Glu(OBzl)-Ala-Arg-4-methylcoumaryl-7-amide + H2O -> Boc-Glu(OBzl)-Ala-Arg + 7-amino-4-methylcoumarin [Ogiwara 2007]; Gly-Asp-Asp-Asp-Asp-Lys-2-naphthylamide + H2O -> Gly-Asp-Asp-Asp-Asp-Lys + 2-naphthylamine [Ogiwara 2007]; Pro-Phe-Arg-4-methylcoumaryl-7-amide + H2O -> 7-amino-4-methylcoumarin + Pro-Phe-Arg [Ogiwara 2007]; trypsinogen + H2O -> trypsin + ? [Ogiwara 2007]; Z-Phe-Arg-4-methylcoumaryl-7-amide + H2O -> 7-amino-4-methylcoumarin + Z-Phe-Arg [Ogiwara 2007]; benzyloxycarbonyl-Phe-Arg-7-amido-4-methylcoumarin + H2O -> ? [Xu 2014]; GDDDDK-2-naphthylamide + H2O -> GDDDDK + 2-naphthylamine (specific substrate) [Xu 2014]; t-butyloxycarbonyl-E(benzyl ester)-Ala-Arg-7-amido-4-methylcoumarin + H2O -> t-butyloxycarbonyl-E(benzyl ester)-Ala-Arg + 7-amino-4-methylcoumarin [Xu 2014]
KM in Oryzias latipes: 0.1 mM for Z-Phe-Arg-4-methylcoumaryl-7-amide (37°C, pH 7.4) [Ogiwara 2007]; 0.1 mM for Z-Phe-Arg-4-methylcoumaryl-7-amide (K63R mutant, 37°C, pH 7.4) [Ogiwara 2007]; 0.1 mM for Z-Phe-Arg-4-methylcoumaryl-7-amide (T105E mutant, 37°C, pH 7.4) [Ogiwara 2007]; 0.2 mM for Gly-Asp-Asp-Asp-Asp-Lys-2-naphthylamide (K63R mutant, 37°C, pH 7.4) [Ogiwara 2007]; 0.2 mM for Z-Phe-Arg-4-methylcoumaryl-7-amide (P193E mutant, 37°C, pH 7.4) [Ogiwara 2007]; 0.2 mM for Boc-Glu(OBzl)-Ala-Arg-MCA (wild-type enzyme, 37°C, pH 7.4) [Ogiwara 2007]; 0.3 mM for Gly-Asp-Asp-Asp-Asp-Lys-2-naphthylamide (E173A mutant, 37°C, pH 7.4) [Ogiwara 2007]; 0.4 mM for Z-Phe-Arg-4-methylcoumaryl-7-amide (E173A mutant, 37°C, pH 7.4) [Ogiwara 2007]; 0.4 mM for Gly-Asp-Asp-Asp-Asp-Lys-2-naphthylamide (P193E mutant, 37°C, pH 7.4) [Ogiwara 2007]; 0.4 mM for Gly-Asp-Asp-Asp-Asp-Lys-2-naphthylamide (T105E mutant, 37°C, pH 7.4) [Ogiwara 2007]; 0.7 mM for Gly-Asp-Asp-Asp-Asp-Lys-2-naphthylamide (37°C, pH 7.4) [Ogiwara 2007]; 1 mM for Pro-Phe-Arg-4-methylcoumaryl-7-amide (E173A mutant, 37°C, pH 7.4) [Ogiwara 2007]; 1 mM for Boc-Glu(OBzl)-Ala-Arg-MCA (E173A mutant, 37°C, pH 7.4) [Ogiwara 2007]; 1 mM for Pro-Phe-Arg-4-methylcoumaryl-7-amide (P193E mutant, 37°C, pH 7.4) [Ogiwara 2007]; 1 mM for Boc-Glu(OBzl)-Ala-Arg-MCA (P193E mutant, 37°C, pH 7.4) [Ogiwara 2007]; 1.1 mM for Pro-Phe-Arg-4-methylcoumaryl-7-amide (K63R mutant, 37°C, pH 7.4) [Ogiwara 2007]; 1.2 mM for Boc-Glu(OBzl)-Ala-Arg-MCA (K63R mutant, 37°C, pH 7.4) [Ogiwara 2007]; 1.3 mM for Pro-Phe-Arg-4-methylcoumaryl-7-amide (T105E mutant, 37°C, pH 7.4) [Ogiwara 2007]; 1.3 mM for Boc-Glu(OBzl)-Ala-Arg-MCA (T105E mutant, 37°C, pH 7.4) [Ogiwara 2007]; 10 mM for Pro-Phe-Arg-4-methylcoumaryl-7-amide (37°C, pH 7.4) [Ogiwara 2007]; 0.2 mM for t-butyloxycarbonyl-E(benzyl ester)-Ala-Arg-7-amido-4-methylcoumarin (mutant enzyme E136Y/R213L, at pH 8.3 and 30°C) [Xu 2014]; 0.3 mM for GDDDDK-2-naphthylamide (mutant enzyme E136Y/R213L, at pH 8.3 and 30°C) [Xu 2014]; 0.4 mM for GDDDDK-2-naphthylamide (mutant enzyme H24Q, at pH 8.3 and 30°C) [Xu 2014]; 0.5 mM for benzyloxycarbonyl-Phe-Arg-7-amido-4-methylcoumarin (mutant enzyme E136Y/R213L, at pH 8.3 and 30°C) [Xu 2014]; 0.5 mM for GDDDDK-2-naphthylamide (mutant enzyme R213L, at pH 8.3 and 30°C) [Xu 2014]; 0.6 mM for GDDDDK-2-naphthylamide (mutant enzyme E136Y, at pH 8.3 and 30°C) [Xu 2014]; 0.6 mM for GDDDDK-2-naphthylamide (wild type enzyme, at pH 8.3 and 30°C) [Xu 2014]; 0.7 mM for t-butyloxycarbonyl-E(benzyl ester)-Ala-Arg-7-amido-4-methylcoumarin (mutant enzyme H24Q, at pH 8.3 and 30°C) [Xu 2014]
KM in Oryzias latipes: 0.8 mM for t-butyloxycarbonyl-E(benzyl ester)-Ala-Arg-7-amido-4-methylcoumarin (mutant enzyme R213L, at pH 8.3 and 30°C) [Xu 2014]; 0.9 mM for benzyloxycarbonyl-Phe-Arg-7-amido-4-methylcoumarin (mutant enzyme R213L, at pH 8.3 and 30°C) [Xu 2014]; 1.1 mM for benzyloxycarbonyl-Phe-Arg-7-amido-4-methylcoumarin (mutant enzyme H24Q, at pH 8.3 and 30°C) [Xu 2014]; 1.3 mM for t-butyloxycarbonyl-E(benzyl ester)-Ala-Arg-7-amido-4-methylcoumarin (mutant enzyme E136Y, at pH 8.3 and 30°C) [Xu 2014]; 1.5 mM for t-butyloxycarbonyl-E(benzyl ester)-Ala-Arg-7-amido-4-methylcoumarin (wild type enzyme, at pH 8.3 and 30°C) [Xu 2014]; 1.6 mM for benzyloxycarbonyl-Phe-Arg-7-amido-4-methylcoumarin (mutant enzyme E136Y, at pH 8.3 and 30°C) [Xu 2014]; 1.6 mM for benzyloxycarbonyl-Phe-Arg-7-amido-4-methylcoumarin (wild type enzyme, at pH 8.3 and 30°C) [Xu 2014]
kcat in Oryzias latipes: 0.3 s-1 for t-butyloxycarbonyl-E(benzyl ester)-Ala-Arg-7-amido-4-methylcoumarin (mutant enzyme E136Y, at pH 8.3 and 30°C) [Xu 2014]; 0.34 s-1 for t-butyloxycarbonyl-E(benzyl ester)-Ala-Arg-7-amido-4-methylcoumarin (wild type enzyme, at pH 8.3 and 30°C) [Xu 2014]; 0.36 s-1 for benzyloxycarbonyl-Phe-Arg-7-amido-4-methylcoumarin (mutant enzyme E136Y, at pH 8.3 and 30°C) [Xu 2014]; 0.53 s-1 for t-butyloxycarbonyl-E(benzyl ester)-Ala-Arg-7-amido-4-methylcoumarin (mutant enzyme R213L, at pH 8.3 and 30°C) [Xu 2014]; 0.56 s-1 for benzyloxycarbonyl-Phe-Arg-7-amido-4-methylcoumarin (mutant enzyme R213L, at pH 8.3 and 30°C) [Xu 2014]; 0.6 s-1 for t-butyloxycarbonyl-E(benzyl ester)-Ala-Arg-7-amido-4-methylcoumarin (mutant enzyme H24Q, at pH 8.3 and 30°C) [Xu 2014]; 0.64 s-1 for benzyloxycarbonyl-Phe-Arg-7-amido-4-methylcoumarin (wild type enzyme, at pH 8.3 and 30°C) [Xu 2014]; 1 s-1 for benzyloxycarbonyl-Phe-Arg-7-amido-4-methylcoumarin (mutant enzyme H24Q, at pH 8.3 and 30°C) [Xu 2014]; 1.38 s-1 for t-butyloxycarbonyl-E(benzyl ester)-Ala-Arg-7-amido-4-methylcoumarin (mutant enzyme E136Y/R213L, at pH 8.3 and 30°C) [Xu 2014]; 1.81 s-1 for benzyloxycarbonyl-Phe-Arg-7-amido-4-methylcoumarin (mutant enzyme E136Y/R213L, at pH 8.3 and 30°C) [Xu 2014]; 17.8 s-1 for GDDDDK-2-naphthylamide (mutant enzyme E136Y, at pH 8.3 and 30°C) [Xu 2014]; 26.2 s-1 for GDDDDK-2-naphthylamide (mutant enzyme H24Q, at pH 8.3 and 30°C) [Xu 2014]; 27.9 s-1 for GDDDDK-2-naphthylamide (wild type enzyme, at pH 8.3 and 30°C) [Xu 2014]; 28.75 s-1 for GDDDDK-2-naphthylamide (mutant enzyme E136Y/R213L, at pH 8.3 and 30°C) [Xu 2014]; 33.02 s-1 for GDDDDK-2-naphthylamide (mutant enzyme R213L, at pH 8.3 and 30°C) [Xu 2014]
kcat/KM in Oryzias latipes: 0.22 mM-1 s-1 for benzyloxycarbonyl-Phe-Arg-7-amido-4-methylcoumarin (mutant enzyme E136Y, at pH 8.3 and 30°C) [Xu 2014]; 0.23 mM-1 s-1 for t-butyloxycarbonyl-E(benzyl ester)-Ala-Arg-7-amido-4-methylcoumarin (mutant enzyme E136Y, at pH 8.3 and 30°C) [Xu 2014]; 0.23 mM-1 s-1 for t-butyloxycarbonyl-E(benzyl ester)-Ala-Arg-7-amido-4-methylcoumarin (wild type enzyme, at pH 8.3 and 30°C) [Xu 2014]; 0.41 mM-1 s-1 for benzyloxycarbonyl-Phe-Arg-7-amido-4-methylcoumarin (wild type enzyme, at pH 8.3 and 30°C) [Xu 2014]; 0.62 mM-1 s-1 for benzyloxycarbonyl-Phe-Arg-7-amido-4-methylcoumarin (mutant enzyme R213L, at pH 8.3 and 30°C) [Xu 2014]; 0.67 mM-1 s-1 for t-butyloxycarbonyl-E(benzyl ester)-Ala-Arg-7-amido-4-methylcoumarin (mutant enzyme R213L, at pH 8.3 and 30°C) [Xu 2014]; 0.85 mM-1 s-1 for t-butyloxycarbonyl-E(benzyl ester)-Ala-Arg-7-amido-4-methylcoumarin (mutant enzyme H24Q, at pH 8.3 and 30°C) [Xu 2014]; 0.89 mM-1 s-1 for benzyloxycarbonyl-Phe-Arg-7-amido-4-methylcoumarin (mutant enzyme H24Q, at pH 8.3 and 30°C) [Xu 2014]; 1.81 mM-1 s-1 for benzyloxycarbonyl-Phe-Arg-7-amido-4-methylcoumarin (mutant enzyme E136Y/R213L, at pH 8.3 and 30°C) [Xu 2014]; 2.29 mM-1 s-1 for t-butyloxycarbonyl-E(benzyl ester)-Ala-Arg-7-amido-4-methylcoumarin (mutant enzyme E136Y/R213L, at pH 8.3 and 30°C) [Xu 2014]; 29.6 mM-1 s-1 for GDDDDK-2-naphthylamide (mutant enzyme E136Y, at pH 8.3 and 30°C) [Xu 2014]; 43.63 mM-1 s-1 for GDDDDK-2-naphthylamide (wild type enzyme, at pH 8.3 and 30°C) [Xu 2014]; 61.1 mM-1 s-1 for GDDDDK-2-naphthylamide (mutant enzyme R213L, at pH 8.3 and 30°C) [Xu 2014]; 63.1 mM-1 s-1 for GDDDDK-2-naphthylamide (mutant enzyme H24Q, at pH 8.3 and 30°C) [Xu 2014]; 99.5 mM-1 s-1 for GDDDDK-2-naphthylamide (mutant enzyme E136Y/R213L, at pH 8.3 and 30°C) [Xu 2014]
Source tissue in Oryzias latipes: intestine [Ogiwara 2007]
Variants in Oryzias latipes: E173A (site directed mutagenesis) [Ogiwara 2007]; E173K (site directed mutagenesis) [Ogiwara 2007]; F144A (site directed mutagenesis) [Ogiwara 2007]; F144S (site directed mutagenesis) [Ogiwara 2007]; K63A (site directed mutagenesis) [Ogiwara 2007]; K63E (site directed mutagenesis) [Ogiwara 2007]; K63R (site directed mutagenesis) [Ogiwara 2007]; P193A (site directed mutagenesis) [Ogiwara 2007]; P193E (site directed mutagenesis) [Ogiwara 2007]; T105A (site directed mutagenesis) [Ogiwara 2007]; T105E (site directed mutagenesis) [Ogiwara 2007]; E136Y (the mutant shows clearly reduced activity compared to the wild type enzyme) [Xu 2014]; E136Y/R213L (the mutant shows about wild type activity) [Xu 2014]; H24Q (the mutant shows slightly reduced activity compared to the wild type enzyme) [Xu 2014]; R213L (the mutant shows increased activity compared to the wild type enzyme) [Xu 2014]
Subunits in Oryzias latipes: multimer (10 * 44000, gel filtration) [Ogiwara 2007]
Molecular weight in Oryzias latipes: 36000 Da (Western blot) [Ogiwara 2007]; 44000 Da (10 * 44000, gel filtration) [Ogiwara 2007]
pH optimum in Oryzias latipes: 8 [Ogiwara 2007]
Thermal stability in Oryzias latipes: 37 °C (loss of 30% of activity after 4 days) [Ogiwara 2007]
Stability in Oryzias latipes: no loss of activity at -20°C or 4°C for 6 months [Ogiwara 2007]
Crystal structure in Oryzias latipes: hanging drop vapor diffusion method, using 20% (w/v) polyethylene glycol 3350, 0.1 M cadmium chloride, 0.1 M sodium acetate (pH 4.6) [Xu 2014]
Cloning in Oryzias latipes: expression in Escherichia coli [Ogiwara 2007]; expressed in Escherichia coli BL21(DE3) cells [Xu 2014]
Purification in Oryzias latipes: of the recombinant fusion protein using nickel affinity column chromatography [Ogiwara 2007]; STI-agarose column chromatography [Xu 2014]
Renaturation in Oryzias latipes: fast dilution method in 20 mM NH3 and 10% (v/v) glycerol at pH 10.5 for 72 h at 4? [Xu 2014]
Names used in Oryzias latipes: enteropeptidase (EP) [Ogiwara 2007]; EP-1 [Ogiwara 2007]; enterokinase [Xu 2014]; EPL (enteropeptidase light chain) [Xu 2014]

References:
[Grant 1984] Grant, D.A.W.; Hermon-Taylor, J. Enterokinase (1984), Methods Enzym. Anal. , 3rd Ed. (Bergmeyer, H. U. , ed. ), 5, 143-155.
[Light 1980] Light, A.; Savithri, H.S.; Liepnieks, J.J. Specificity of bovine enterokinase toward protein substrates (1980), Anal. Biochem., 106, 199-206.
[Brodrick 1978] Brodrick, J.W.; Largman, C.; Hsiang, M.W.; Johnson, J.H.; Geokas, M.C. Structural basis for the specific activation of human enteropeptidase (1978), J. Biol. Chem., 253, 2737-2742.
[Grant 1976] Grant, D.A.W.; Hermon-Taylor, J. The purification of human enterokinase by affinity chromatography and immunoadsorption. Some observations on its molecular characteristics and comparisons with the pig enzyme (1976), Biochem. J., 155, 243-254.
[Baratti 1973] Baratti, J.; Maroux, S.; Louvard, D.; Desnuelle, P. On porcine enterokinase. Further purification and some molecular properties (1973), Biochim. Biophys. Acta, 315, 147-161.
[Maroux 1971] Maroux, S.; Baratti, J.; Desnuelle, P. Purification and specificity of porcine enterokinase (1971), J. Biol. Chem., 246, 5031-5039.
[Lu 1997] Lu, D.; Yua, X.; Zheng, X.; Sadler, J.E. Bovine proenteropeptidase is activated by trypsin, and the specificity of enteropeptidase depends on the heavy chain (1997), J. Biol. Chem., 272, 31293-31300.
[Light 1989] Light, A.; Janska, G. Enterokinase (enteropeptidase): comparative aspects (1989), Trends Biochem. Sci., 14, 110-112.
[Vozza 1996] Vozza, L.A.; Wittwer, L.; Higgins, D.R.; Purcell, T.J.; Bergseid, M.; Collins-Racie, L.A.; LaVallie, E.R.; Hoeffler, J.P. Production of a recombinant bovine enterokinase catalytic subunit in the methylotrophic yeast Pichia pastoris (1996), Biotechnology, 14, 77-81.
[Matsushima 1999] Matsushima, M.; Ichinose, M.; Yahagi, N.; Tsukada-Kato, S.; Miki, K.; Omata, M.; Kim, Y.T.; Ito, H.; Takahashi, T.; Sakurai, Y.; Tsuchiya, Y.; Athauda, S.B.P.; Inoue, H.; Takahashi, K. Purification and further characterization of enteropeptidase from porcine duodenum (1999), J. Biochem., 125, 947-951.
[Collins-Racie 1995] Collins-Racie, L.A.; McColgan, J.M.; Grant, K.L.; DiBlasio-Smith, A.; McCoy, J.M.; LaVallie, E.R. Production of recombinant bovine enterokinase catalytic subunit in Escherichia coli using novel secretory fusion partner DsbA (1995), Biotechnology, 13, 982-987.
[Yuan 2002] Yuan, L.D.; Hua, Z.C. Expression, purification, and characterization of a biologically active bovine enterokinase catalytic subunit in Escherichia coli (2002), Protein Expr. Purif., 25, 300-304.
[Fang 2004] Fang, L.; Sun, Q.M.; Hua, Z.C. Expression of recombinant chinese bovine enterokinase catalytic subunit in P. pastoris and its purification and characterization (2004), Acta Biochim. Biophys. Sin., 36, 513-517.
[Mikhailova 2004] Mikhailova, A.G.; Likhareva, V.V.; Vaskovsky, B.V.; Garanin, S.K.; Onoprienko, L.V.; Prudchenko, I.A.; Chikin, L.D.; Rumsh, L.D. Study of secondary specificity of enteropeptidase in comparison with trypsin (2004), Biochemistry (Moscow), 69, 909-917.
[Huang 2004] Huang, H.; Zhao, Y.; Yi-ru, G. Prokaryotic expression of Chinese bovine enterokinase catalytic subunit (2004), Chin. Med. Sci., 117, 286-290.
[Nemoda 2005] Nemoda, Z.; Sahin-Toth, M. The tetra-aspartate motif in the activation peptide of human cationic trypsinogen is essential for autoactivation control but not for enteropeptidase recognition (2005), J. Biol. Chem., 280, 29645-29652.
[Peng 2004] Peng, L.; Zhong, X.; Ou, J.; Zheng, S.; Liao, J.; Wang, L.; Xu, A. High-level secretory production of recombinant bovine enterokinase light chain by Pichia pastoris (2004), J. Biotechnol., 108, 185-192.
[Liew 2005] Liew, O.W.; Ching Chong, J.P.; Yandle, T.G.; Brennan, S.O. Preparation of recombinant thioredoxin fused N-terminal proCNP: Analysis of enterokinase cleavage products reveals new enterokinase cleavage sites (2005), Protein Expr. Purif., 41, 332-340.
[Gasparian 2006] Gasparian, M.E.; Ostapchenko, V.G.; Dolgikh, D.A.; Kirpichnikov, M.P. Biochemical characterization of human enteropeptidase light chain (2006), Biochemistry (Moscow), 71, 113-119.
[Liew 2007] Liew, O.W.; Jenny Chong, P.C.; Lim, Y.Z.; Ang, C.X.; Amy Lau, Y.C.; Yandle, T.G.; Brennan, S.O. An SRLLR motif downstream of the scissile bond enhances enterokinase cleavage efficiency (2007), Biochimie, 89, 21-29.
[Kubitzki 2008] Kubitzki, T.; Noll, T.; Luetz, S. Immobilisation of bovine enterokinase and application of the immobilised enzyme in fusion protein cleavage (2008), Bioprocess Biosyst. Eng., 31, 173-182.
[Huang 2007] Huang, L.; Ruan, H.; Gu, W.; Xu, Z.; Cen, P.; Fan, L. Functional expression and purification of bovine enterokinase light chain in recombinant Escherichia coli (2007), Prep. Biochem. Biotechnol., 37, 205-217.
[Tan 2007] Tan, H.; Wang, J.; Zhao, Z.K. Purification and refolding optimization of recombinant bovine enterokinase light chain overexpressed in Escherichia coli (2007), Protein Expr. Purif., 56, 40-47.
[Mikhailova 2007] Mikhailova, A.G.; Likhareva, V.V.; Teich, N.; Rumsh, L.D. The ways of realization of high specificity and efficiency of enteropeptidase (2007), Protein Pept. Lett., 14, 227-232.
[Kim 2008] Kim, Y.T.; Nishii, W.; Matsushima, M.; Inoue, H.; Ito, H.; Park, S.J.; Takahashi, K. Substrate specificities of porcine and bovine enteropeptidases toward the peptide Val-(Asp)4-Lys-Ile-Val-Gly and its analogs (2008), Biosci. Biotechnol. Biochem., 72, 905-908.
[Kubitzki 2009] Kubitzki, T.; Minoer, D.; Mackfeld, U.; Oldiges, M.; Noll, T.; Luetz, S. Application of immobilized bovine enterokinase in repetitive fusion protein cleavage for the production of mucin 1 (2009), Biotechnol. J., 4, 1610-1618.
[Ogiwara 2007] Ogiwara, K.; Takahashi. T. Specificity of the medaka enteropeptidase serine protease and its usefulness as a biotechnological tool for fusion-protein cleavage (2007), Proc. Natl. Acad. Sci. USA, 104, 7021-7026.
[Makarova 2010] Makarova, A.M.; Gorbacheva, L.R.; Savinkova, I.V.; Mikhailova, A.G.; Rumsh, L.D.; Pinelis, V.G.; Strukova, S.M. Effect of enteropeptidase on survival of cultured hippocampal neurons under conditions of glutamate toxicity (2010), Biochemistry (Moscow), 75, 1153-1159.
[Chun 2011] Chun, H.; Joo, K.; Lee, J.; Shin, H.C. Design and efficient production of bovine enterokinase light chain with higher specificity in E. coli (2011), Biotechnol. Lett., 33, 1227-1232.
[Shirokov 2011] Shirokov, D.; Ryabichenko, V.; Akishina, R.; Ospelnikova, T.; Glazunov, A.; Chestukhina, G.; Veiko, V. Development of hybrid human interferon alfa-2 strain-producers and the use of enteropeptidase for production of N-terminal methionine-free interferons (2011), Mol. Biol., 45, 466-471.
[Gasparian 2011] Gasparian, M.E.; Bychkov, M.L.; Dolgikh, D.A.; Kirpichnikov, M.P. Strategy for improvement of enteropeptidase efficiency in tag removal processes (2011), Protein Expr. Purif., 79, 191-196.
[Ostapchenko 2012] Ostapchenko, V.G.; Gasparian, M.E.; Kosinsky, Y.A.; Efremov, R.G.; Dolgikh, D.A.; Kirpichnikov, M.P. Dissecting structural basis of the unique substrate selectivity of human enteropeptidase catalytic subunit (2012), J. Biomol. Struct. Dyn., 30, 62-73.
[Azhar 2015] Azhar, M.; Somashekhar, R. Production and purification of recombinant enteropeptidase expressed in an insect-baculovirus cell system (2015), Prep. Biochem. Biotechnol., 45, 268-278.
[Xu 2014] Xu, J.; Hu, S.; Wang, X.; Zhao, Z.; Zhang, X.; Wang, H.; Zhang, D.; Guo, Y. Structure basis for the unique specificity of medaka enteropeptidase light chain (2014), Protein Cell, 5, 178-181.
[Wang 2019] Wang, J.H.; Tang, M.Z.; Yu, X.T.; Xu, C.M.; Yang, H.M.; Tang, J.B. Site-specific, covalent immobilization of an engineered enterokinase onto magnetic nanoparticles through transglutaminase-catalyzed bioconjugation (2019), Colloids Surf. B Biointerfaces, 177, 506-511 .